Caption: Schematic diagram of the study. Excessive mechanical loading disrupts the cartilage clock by upregulating REV-ERBα expression via activation of the MAPK-MYC signaling pathway, ultimately leading to chondrocyte senescence and OA degeneration. The downregulation of REV-ERBα through inhibition of the MAPK-MYC pathway via U0126 or SB203580 or pharmacological inhibition of REV-ERBα via SR8278 restores the dampened cartilage clock and chondrocyte senescence induced by mechanical overloading, thereby mitigating OA progression
Paper: Inhibiting the REV-ERBα expression protects against mechanical overloading-induced cartilage clock disruption and osteoarthritis progression. Xiaojie Xu, et al. J Orthop Translat. 2025 Jul;53(NA). PMC12221230, F7
Pathway figure: Activation of the MAPK-MYC signaling pathway
